Pathway figure: NPS-1034-targeted pathways in RCC
Paper: NPS-1034 Exerts Therapeutic Efficacy in Renal Cell Carcinoma Through Multiple Targets of MET, AXL, and TNFRSF1A Signaling in a Metastatic Model. Ya-Chuan Chang, et al. Cells. 2024 Oct;13(20). PMC11506434, F6
Possible Homo sapiens genes, matched automatically to the figure's text: AXL, TNFRSF1A, GADD45A

Caption: Schematic overview of NPS-1034-targeted pathways in RCC. Our results showed that NPS-1034 not only inhibits the known AXL and MET pathways but also inhibits the TNFRSF1A downstream signaling pathway and activates the GADD45A pathway. The favorable anticancer efficacy was also demonstrated in vivo in the Renca-luc metastatic animal model
